Type: protein
Organism: Homo sapiens

Curated causal relations that act on it:
LPAR6 (Lysophosphatidic acid receptor 6) up-regulates the activity of [this protein] by binding.
  Evidence (PMID 31160049; Homo sapiens, HEK-293A cell; GPCR-Ga dataset): Here we systematically quantified ligand-induced interactions between 148 GPCRs and all 11 unique G alpha subunit C-termini. For each receptor, we probed chimeric G alpha subunit activation via a transforming growth factor-alpha (TGF alpha) shedding response in HEK293 cells lacking endogenous Gq/11- and G12/13- signaling.   We defined positive coupling if any member of the subfamily scored LogRAi ≥ -1 and negative coupling if all of the members scored LogRAi < -1 (Figure 3A-B). ROC analysis gives AUC = 0.78 (Figure S4A) when considering high-confidence known coupling data and suggested a threshold of LogRAi ≥ -1.0 for defining true couplings.   The score associated to this interaction has a LogRAi ≥ -1.0.

LTB4R (Leukotriene B4 receptor 1) up-regulates the activity of [this protein] by binding.
  Evidence (PMID 31160049; Homo sapiens, HEK-293A cell; GPCR-Ga dataset): Here we systematically quantified ligand-induced interactions between 148 GPCRs and all 11 unique G alpha subunit C-termini. For each receptor, we probed chimeric G alpha subunit activation via a transforming growth factor-alpha (TGF alpha) shedding response in HEK293 cells lacking endogenous Gq/11- and G12/13- signaling.   We defined positive coupling if any member of the subfamily scored LogRAi ≥ -1 and negative coupling if all of the members scored LogRAi < -1 (Figure 3A-B). ROC analysis gives AUC = 0.78 (Figure S4A) when considering high-confidence known coupling data and suggested a threshold of LogRAi ≥ -1.0 for defining true couplings.   The score associated to this interaction has a LogRAi ≥ -1.0.
  Evidence (PMID 35302493; Homo sapiens, HEK-293A cell; Subtype(s): G14; Source: Bouvier; Cell line: HEK293T (Bouvier); % of 1' G protein subtype (GproteinDb merged): 65%): This study describes the development and validation of a genetically encoded ebBRET-based biosensor platform allowing live-cell mapping of GPCR-G protein coupling preferences covering 12 heterotrimeric G proteins. Profiling of 100 therapeutically relevant human GPCRs resulted in 1500 pathway-specific concentration-response curves and revealed a great diversity of coupling profiles ranging from exquisite selectivity to broad promiscuity.In our dataset, which is the first using unmodified GPCRs and Gα proteins (except for Gs), 29% of the receptors coupled to only one family, whereas others displayed more promiscuity by coupling to 2, 3, or 4 families (36%, 25%, and 10%, respectively).

MC1R (Melanocyte-stimulating hormone receptor) up-regulates the activity of [this protein] by binding.
  Evidence (PMID 31160049; Homo sapiens, HEK-293A cell; GPCR-Ga dataset): Here we systematically quantified ligand-induced interactions between 148 GPCRs and all 11 unique G alpha subunit C-termini. For each receptor, we probed chimeric G alpha subunit activation via a transforming growth factor-alpha (TGF alpha) shedding response in HEK293 cells lacking endogenous Gq/11- and G12/13- signaling.   We defined positive coupling if any member of the subfamily scored LogRAi ≥ -1 and negative coupling if all of the members scored LogRAi < -1 (Figure 3A-B). ROC analysis gives AUC = 0.78 (Figure S4A) when considering high-confidence known coupling data and suggested a threshold of LogRAi ≥ -1.0 for defining true couplings.   The score associated to this interaction has a LogRAi ≥ -1.0.

MC3R (Melanocortin receptor 3) up-regulates the activity of [this protein] by binding.
  Evidence (PMID 31160049; Homo sapiens, HEK-293A cell; GPCR-Ga dataset): Here we systematically quantified ligand-induced interactions between 148 GPCRs and all 11 unique G alpha subunit C-termini. For each receptor, we probed chimeric G alpha subunit activation via a transforming growth factor-alpha (TGF alpha) shedding response in HEK293 cells lacking endogenous Gq/11- and G12/13- signaling.   We defined positive coupling if any member of the subfamily scored LogRAi ≥ -1 and negative coupling if all of the members scored LogRAi < -1 (Figure 3A-B). ROC analysis gives AUC = 0.78 (Figure S4A) when considering high-confidence known coupling data and suggested a threshold of LogRAi ≥ -1.0 for defining true couplings.   The score associated to this interaction has a LogRAi ≥ -1.0.

MC4R (Melanocortin receptor 4) up-regulates the activity of [this protein] by binding.
  Evidence (PMID 31160049; Homo sapiens, HEK-293A cell; GPCR-Ga dataset): Here we systematically quantified ligand-induced interactions between 148 GPCRs and all 11 unique G alpha subunit C-termini. For each receptor, we probed chimeric G alpha subunit activation via a transforming growth factor-alpha (TGF alpha) shedding response in HEK293 cells lacking endogenous Gq/11- and G12/13- signaling.   We defined positive coupling if any member of the subfamily scored LogRAi ≥ -1 and negative coupling if all of the members scored LogRAi < -1 (Figure 3A-B). ROC analysis gives AUC = 0.78 (Figure S4A) when considering high-confidence known coupling data and suggested a threshold of LogRAi ≥ -1.0 for defining true couplings.   The score associated to this interaction has a LogRAi ≥ -1.0.

MC5R (Melanocortin receptor 5) up-regulates the activity of [this protein] by binding.
  Evidence (PMID 31160049; Homo sapiens, HEK-293A cell; GPCR-Ga dataset): Here we systematically quantified ligand-induced interactions between 148 GPCRs and all 11 unique G alpha subunit C-termini. For each receptor, we probed chimeric G alpha subunit activation via a transforming growth factor-alpha (TGF alpha) shedding response in HEK293 cells lacking endogenous Gq/11- and G12/13- signaling.   We defined positive coupling if any member of the subfamily scored LogRAi ≥ -1 and negative coupling if all of the members scored LogRAi < -1 (Figure 3A-B). ROC analysis gives AUC = 0.78 (Figure S4A) when considering high-confidence known coupling data and suggested a threshold of LogRAi ≥ -1.0 for defining true couplings.   The score associated to this interaction has a LogRAi ≥ -1.0.

MCHR2 (Melanin-concentrating hormone receptor 2) up-regulates the activity of [this protein] by binding.
  Evidence (PMID 31160049; Homo sapiens, HEK-293A cell; GPCR-Ga dataset): Here we systematically quantified ligand-induced interactions between 148 GPCRs and all 11 unique G alpha subunit C-termini. For each receptor, we probed chimeric G alpha subunit activation via a transforming growth factor-alpha (TGF alpha) shedding response in HEK293 cells lacking endogenous Gq/11- and G12/13- signaling.   We defined positive coupling if any member of the subfamily scored LogRAi ≥ -1 and negative coupling if all of the members scored LogRAi < -1 (Figure 3A-B). ROC analysis gives AUC = 0.78 (Figure S4A) when considering high-confidence known coupling data and suggested a threshold of LogRAi ≥ -1.0 for defining true couplings.   The score associated to this interaction has a LogRAi ≥ -1.0.

MLNR (Motilin receptor) up-regulates the activity of [this protein] by binding.
  Evidence (PMID 31160049; Homo sapiens, HEK-293A cell; GPCR-Ga dataset): Here we systematically quantified ligand-induced interactions between 148 GPCRs and all 11 unique G alpha subunit C-termini. For each receptor, we probed chimeric G alpha subunit activation via a transforming growth factor-alpha (TGF alpha) shedding response in HEK293 cells lacking endogenous Gq/11- and G12/13- signaling.   We defined positive coupling if any member of the subfamily scored LogRAi ≥ -1 and negative coupling if all of the members scored LogRAi < -1 (Figure 3A-B). ROC analysis gives AUC = 0.78 (Figure S4A) when considering high-confidence known coupling data and suggested a threshold of LogRAi ≥ -1.0 for defining true couplings.   The score associated to this interaction has a LogRAi ≥ -1.0.

MRGPRX1 (Mas-related G protein-coupled receptor member X1) up-regulates the activity of [this protein] by binding.
  Evidence (PMID 31160049; Homo sapiens, HEK-293A cell; GPCR-Ga dataset): Here we systematically quantified ligand-induced interactions between 148 GPCRs and all 11 unique G alpha subunit C-termini. For each receptor, we probed chimeric G alpha subunit activation via a transforming growth factor-alpha (TGF alpha) shedding response in HEK293 cells lacking endogenous Gq/11- and G12/13- signaling.   We defined positive coupling if any member of the subfamily scored LogRAi ≥ -1 and negative coupling if all of the members scored LogRAi < -1 (Figure 3A-B). ROC analysis gives AUC = 0.78 (Figure S4A) when considering high-confidence known coupling data and suggested a threshold of LogRAi ≥ -1.0 for defining true couplings.   The score associated to this interaction has a LogRAi ≥ -1.0.

MRGPRX2 (Mas-related G protein-coupled receptor member X2) up-regulates the activity of [this protein] by binding.
  Evidence (PMID 31160049; Homo sapiens, HEK-293A cell; GPCR-Ga dataset): Here we systematically quantified ligand-induced interactions between 148 GPCRs and all 11 unique G alpha subunit C-termini. For each receptor, we probed chimeric G alpha subunit activation via a transforming growth factor-alpha (TGF alpha) shedding response in HEK293 cells lacking endogenous Gq/11- and G12/13- signaling.   We defined positive coupling if any member of the subfamily scored LogRAi ≥ -1 and negative coupling if all of the members scored LogRAi < -1 (Figure 3A-B). ROC analysis gives AUC = 0.78 (Figure S4A) when considering high-confidence known coupling data and suggested a threshold of LogRAi ≥ -1.0 for defining true couplings.   The score associated to this interaction has a LogRAi ≥ -1.0.

NMBR (Neuromedin-B receptor) up-regulates the activity of [this protein] by binding.
  Evidence (PMID 31160049; Homo sapiens, HEK-293A cell; GPCR-Ga dataset): Here we systematically quantified ligand-induced interactions between 148 GPCRs and all 11 unique G alpha subunit C-termini. For each receptor, we probed chimeric G alpha subunit activation via a transforming growth factor-alpha (TGF alpha) shedding response in HEK293 cells lacking endogenous Gq/11- and G12/13- signaling.   We defined positive coupling if any member of the subfamily scored LogRAi ≥ -1 and negative coupling if all of the members scored LogRAi < -1 (Figure 3A-B). ROC analysis gives AUC = 0.78 (Figure S4A) when considering high-confidence known coupling data and suggested a threshold of LogRAi ≥ -1.0 for defining true couplings.   The score associated to this interaction has a LogRAi ≥ -1.0.

NMUR1 (Neuromedin-U receptor 1) up-regulates the activity of [this protein] by binding.
  Evidence (PMID 31160049; Homo sapiens, HEK-293A cell; GPCR-Ga dataset): Here we systematically quantified ligand-induced interactions between 148 GPCRs and all 11 unique G alpha subunit C-termini. For each receptor, we probed chimeric G alpha subunit activation via a transforming growth factor-alpha (TGF alpha) shedding response in HEK293 cells lacking endogenous Gq/11- and G12/13- signaling.   We defined positive coupling if any member of the subfamily scored LogRAi ≥ -1 and negative coupling if all of the members scored LogRAi < -1 (Figure 3A-B). ROC analysis gives AUC = 0.78 (Figure S4A) when considering high-confidence known coupling data and suggested a threshold of LogRAi ≥ -1.0 for defining true couplings.   The score associated to this interaction has a LogRAi ≥ -1.0.

NMUR2 (Neuromedin-U receptor 2) up-regulates the activity of [this protein] by binding.
  Evidence (PMID 31160049; Homo sapiens, HEK-293A cell; GPCR-Ga dataset): Here we systematically quantified ligand-induced interactions between 148 GPCRs and all 11 unique G alpha subunit C-termini. For each receptor, we probed chimeric G alpha subunit activation via a transforming growth factor-alpha (TGF alpha) shedding response in HEK293 cells lacking endogenous Gq/11- and G12/13- signaling.   We defined positive coupling if any member of the subfamily scored LogRAi ≥ -1 and negative coupling if all of the members scored LogRAi < -1 (Figure 3A-B). ROC analysis gives AUC = 0.78 (Figure S4A) when considering high-confidence known coupling data and suggested a threshold of LogRAi ≥ -1.0 for defining true couplings.   The score associated to this interaction has a LogRAi ≥ -1.0.

OPRD1 (Delta-type opioid receptor) up-regulates the activity of [this protein] by binding.
  Evidence (PMID 31160049; Homo sapiens, HEK-293A cell; GPCR-Ga dataset): Here we systematically quantified ligand-induced interactions between 148 GPCRs and all 11 unique G alpha subunit C-termini. For each receptor, we probed chimeric G alpha subunit activation via a transforming growth factor-alpha (TGF alpha) shedding response in HEK293 cells lacking endogenous Gq/11- and G12/13- signaling.   We defined positive coupling if any member of the subfamily scored LogRAi ≥ -1 and negative coupling if all of the members scored LogRAi < -1 (Figure 3A-B). ROC analysis gives AUC = 0.78 (Figure S4A) when considering high-confidence known coupling data and suggested a threshold of LogRAi ≥ -1.0 for defining true couplings.   The score associated to this interaction has a LogRAi ≥ -1.0.
  Evidence (PMID 35302493; Homo sapiens, HEK-293A cell; Subtype(s): G14; Source: Bouvier; Cell line: HEK293T (Bouvier); % of 1' G protein subtype (GproteinDb merged): 57%): This study describes the development and validation of a genetically encoded ebBRET-based biosensor platform allowing live-cell mapping of GPCR-G protein coupling preferences covering 12 heterotrimeric G proteins. Profiling of 100 therapeutically relevant human GPCRs resulted in 1500 pathway-specific concentration-response curves and revealed a great diversity of coupling profiles ranging from exquisite selectivity to broad promiscuity.In our dataset, which is the first using unmodified GPCRs and Gα proteins (except for Gs), 29% of the receptors coupled to only one family, whereas others displayed more promiscuity by coupling to 2, 3, or 4 families (36%, 25%, and 10%, respectively).

OPRL1 (Nociceptin receptor) up-regulates the activity of [this protein] by binding.
  Evidence (PMID 31160049; Homo sapiens, HEK-293A cell; GPCR-Ga dataset): Here we systematically quantified ligand-induced interactions between 148 GPCRs and all 11 unique G alpha subunit C-termini. For each receptor, we probed chimeric G alpha subunit activation via a transforming growth factor-alpha (TGF alpha) shedding response in HEK293 cells lacking endogenous Gq/11- and G12/13- signaling.   We defined positive coupling if any member of the subfamily scored LogRAi ≥ -1 and negative coupling if all of the members scored LogRAi < -1 (Figure 3A-B). ROC analysis gives AUC = 0.78 (Figure S4A) when considering high-confidence known coupling data and suggested a threshold of LogRAi ≥ -1.0 for defining true couplings.   The score associated to this interaction has a LogRAi ≥ -1.0.
  Evidence (PMID 35302493; Homo sapiens, HEK-293A cell; Subtype(s): G14; Source: Bouvier; Cell line: HEK293T (Bouvier); % of 1' G protein subtype (GproteinDb merged): 69%): This study describes the development and validation of a genetically encoded ebBRET-based biosensor platform allowing live-cell mapping of GPCR-G protein coupling preferences covering 12 heterotrimeric G proteins. Profiling of 100 therapeutically relevant human GPCRs resulted in 1500 pathway-specific concentration-response curves and revealed a great diversity of coupling profiles ranging from exquisite selectivity to broad promiscuity.In our dataset, which is the first using unmodified GPCRs and Gα proteins (except for Gs), 29% of the receptors coupled to only one family, whereas others displayed more promiscuity by coupling to 2, 3, or 4 families (36%, 25%, and 10%, respectively).

OXGR1 (2-oxoglutarate receptor 1) up-regulates the activity of [this protein] by binding.
  Evidence (PMID 31160049; Homo sapiens, HEK-293A cell; GPCR-Ga dataset): Here we systematically quantified ligand-induced interactions between 148 GPCRs and all 11 unique G alpha subunit C-termini. For each receptor, we probed chimeric G alpha subunit activation via a transforming growth factor-alpha (TGF alpha) shedding response in HEK293 cells lacking endogenous Gq/11- and G12/13- signaling.   We defined positive coupling if any member of the subfamily scored LogRAi ≥ -1 and negative coupling if all of the members scored LogRAi < -1 (Figure 3A-B). ROC analysis gives AUC = 0.78 (Figure S4A) when considering high-confidence known coupling data and suggested a threshold of LogRAi ≥ -1.0 for defining true couplings.   The score associated to this interaction has a LogRAi ≥ -1.0.

OXTR (Oxytocin receptor) up-regulates the activity of [this protein] by binding.
  Evidence (PMID 31160049; Homo sapiens, HEK-293A cell; GPCR-Ga dataset): Here we systematically quantified ligand-induced interactions between 148 GPCRs and all 11 unique G alpha subunit C-termini. For each receptor, we probed chimeric G alpha subunit activation via a transforming growth factor-alpha (TGF alpha) shedding response in HEK293 cells lacking endogenous Gq/11- and G12/13- signaling.   We defined positive coupling if any member of the subfamily scored LogRAi ≥ -1 and negative coupling if all of the members scored LogRAi < -1 (Figure 3A-B). ROC analysis gives AUC = 0.78 (Figure S4A) when considering high-confidence known coupling data and suggested a threshold of LogRAi ≥ -1.0 for defining true couplings.   The score associated to this interaction has a LogRAi ≥ -1.0.
  Evidence (PMID 35302493; Homo sapiens, HEK-293A cell; Subtype(s): G14; Source: Bouvier; Cell line: HEK293T (Bouvier); % of 1' G protein subtype (GproteinDb merged): 90%): This study describes the development and validation of a genetically encoded ebBRET-based biosensor platform allowing live-cell mapping of GPCR-G protein coupling preferences covering 12 heterotrimeric G proteins. Profiling of 100 therapeutically relevant human GPCRs resulted in 1500 pathway-specific concentration-response curves and revealed a great diversity of coupling profiles ranging from exquisite selectivity to broad promiscuity.In our dataset, which is the first using unmodified GPCRs and Gα proteins (except for Gs), 29% of the receptors coupled to only one family, whereas others displayed more promiscuity by coupling to 2, 3, or 4 families (36%, 25%, and 10%, respectively).

P2RY10 (Putative P2Y purinoceptor 10) up-regulates the activity of [this protein] by binding.
  Evidence (PMID 31160049; Homo sapiens, HEK-293A cell; GPCR-Ga dataset): Here we systematically quantified ligand-induced interactions between 148 GPCRs and all 11 unique G alpha subunit C-termini. For each receptor, we probed chimeric G alpha subunit activation via a transforming growth factor-alpha (TGF alpha) shedding response in HEK293 cells lacking endogenous Gq/11- and G12/13- signaling.   We defined positive coupling if any member of the subfamily scored LogRAi ≥ -1 and negative coupling if all of the members scored LogRAi < -1 (Figure 3A-B). ROC analysis gives AUC = 0.78 (Figure S4A) when considering high-confidence known coupling data and suggested a threshold of LogRAi ≥ -1.0 for defining true couplings.   The score associated to this interaction has a LogRAi ≥ -1.0.

P2RY11 (P2Y purinoceptor 11) up-regulates the activity of [this protein] by binding.
  Evidence (PMID 31160049; Homo sapiens, HEK-293A cell; GPCR-Ga dataset): Here we systematically quantified ligand-induced interactions between 148 GPCRs and all 11 unique G alpha subunit C-termini. For each receptor, we probed chimeric G alpha subunit activation via a transforming growth factor-alpha (TGF alpha) shedding response in HEK293 cells lacking endogenous Gq/11- and G12/13- signaling.   We defined positive coupling if any member of the subfamily scored LogRAi ≥ -1 and negative coupling if all of the members scored LogRAi < -1 (Figure 3A-B). ROC analysis gives AUC = 0.78 (Figure S4A) when considering high-confidence known coupling data and suggested a threshold of LogRAi ≥ -1.0 for defining true couplings.   The score associated to this interaction has a LogRAi ≥ -1.0.

P2RY13 (P2Y purinoceptor 13) up-regulates the activity of [this protein] by binding.
  Evidence (PMID 31160049; Homo sapiens, HEK-293A cell; GPCR-Ga dataset): Here we systematically quantified ligand-induced interactions between 148 GPCRs and all 11 unique G alpha subunit C-termini. For each receptor, we probed chimeric G alpha subunit activation via a transforming growth factor-alpha (TGF alpha) shedding response in HEK293 cells lacking endogenous Gq/11- and G12/13- signaling.   We defined positive coupling if any member of the subfamily scored LogRAi ≥ -1 and negative coupling if all of the members scored LogRAi < -1 (Figure 3A-B). ROC analysis gives AUC = 0.78 (Figure S4A) when considering high-confidence known coupling data and suggested a threshold of LogRAi ≥ -1.0 for defining true couplings.   The score associated to this interaction has a LogRAi ≥ -1.0.

P2RY14 (P2Y purinoceptor 14) up-regulates the activity of [this protein] by binding.
  Evidence (PMID 31160049; Homo sapiens, HEK-293A cell; GPCR-Ga dataset): Here we systematically quantified ligand-induced interactions between 148 GPCRs and all 11 unique G alpha subunit C-termini. For each receptor, we probed chimeric G alpha subunit activation via a transforming growth factor-alpha (TGF alpha) shedding response in HEK293 cells lacking endogenous Gq/11- and G12/13- signaling.   We defined positive coupling if any member of the subfamily scored LogRAi ≥ -1 and negative coupling if all of the members scored LogRAi < -1 (Figure 3A-B). ROC analysis gives AUC = 0.78 (Figure S4A) when considering high-confidence known coupling data and suggested a threshold of LogRAi ≥ -1.0 for defining true couplings.   The score associated to this interaction has a LogRAi ≥ -1.0.

P2RY2 (P2Y purinoceptor 2) up-regulates the activity of [this protein] by binding.
  Evidence (PMID 35302493; Homo sapiens, HEK-293A cell; Subtype(s): G14; Source: Bouvier; Cell line: HEK293T (Bouvier); % of 1' G protein subtype (GproteinDb merged): 88%): This study describes the development and validation of a genetically encoded ebBRET-based biosensor platform allowing live-cell mapping of GPCR-G protein coupling preferences covering 12 heterotrimeric G proteins. Profiling of 100 therapeutically relevant human GPCRs resulted in 1500 pathway-specific concentration-response curves and revealed a great diversity of coupling profiles ranging from exquisite selectivity to broad promiscuity.In our dataset, which is the first using unmodified GPCRs and Gα proteins (except for Gs), 29% of the receptors coupled to only one family, whereas others displayed more promiscuity by coupling to 2, 3, or 4 families (36%, 25%, and 10%, respectively).

PRLHR (Prolactin-releasing peptide receptor) up-regulates the activity of [this protein] by binding.
  Evidence (PMID 31160049; Homo sapiens, HEK-293A cell; GPCR-Ga dataset): Here we systematically quantified ligand-induced interactions between 148 GPCRs and all 11 unique G alpha subunit C-termini. For each receptor, we probed chimeric G alpha subunit activation via a transforming growth factor-alpha (TGF alpha) shedding response in HEK293 cells lacking endogenous Gq/11- and G12/13- signaling.   We defined positive coupling if any member of the subfamily scored LogRAi ≥ -1 and negative coupling if all of the members scored LogRAi < -1 (Figure 3A-B). ROC analysis gives AUC = 0.78 (Figure S4A) when considering high-confidence known coupling data and suggested a threshold of LogRAi ≥ -1.0 for defining true couplings.   The score associated to this interaction has a LogRAi ≥ -1.0.

PTAFR (Platelet-activating factor receptor) up-regulates the activity of [this protein] by binding.
  Evidence (PMID 31160049; Homo sapiens; GPCR-Ga dataset): Here we systematically quantified ligand-induced interactions between 148 GPCRs and all 11 unique G alpha subunit C-termini. For each receptor, we probed chimeric G alpha subunit activation via a transforming growth factor-alpha (TGF alpha) shedding response in HEK293 cells lacking endogenous Gq/11- and G12/13- signaling.   We defined positive coupling if any member of the subfamily scored LogRAi ≥ -1 and negative coupling if all of the members scored LogRAi < -1 (Figure 3A-B). ROC analysis gives AUC = 0.78 (Figure S4A) when considering high-confidence known coupling data and suggested a threshold of LogRAi ≥ -1.0 for defining true couplings.   The score associated to this interaction has a LogRAi ≥ -1.0.

PTGER1 (Prostaglandin E2 receptor EP1 subtype) up-regulates the activity of [this protein] by binding.
  Evidence (PMID 35302493; Homo sapiens, HEK-293A cell; Subtype(s): G14; Source: Bouvier; Cell line: HEK293T (Bouvier); % of 1' G protein subtype (GproteinDb merged): 78%): This study describes the development and validation of a genetically encoded ebBRET-based biosensor platform allowing live-cell mapping of GPCR-G protein coupling preferences covering 12 heterotrimeric G proteins. Profiling of 100 therapeutically relevant human GPCRs resulted in 1500 pathway-specific concentration-response curves and revealed a great diversity of coupling profiles ranging from exquisite selectivity to broad promiscuity.In our dataset, which is the first using unmodified GPCRs and Gα proteins (except for Gs), 29% of the receptors coupled to only one family, whereas others displayed more promiscuity by coupling to 2, 3, or 4 families (36%, 25%, and 10%, respectively).
  Evidence (PMID 31160049; Homo sapiens, HEK-293A cell; GPCR-Ga dataset): Here we systematically quantified ligand-induced interactions between 148 GPCRs and all 11 unique G alpha subunit C-termini. For each receptor, we probed chimeric G alpha subunit activation via a transforming growth factor-alpha (TGF alpha) shedding response in HEK293 cells lacking endogenous Gq/11- and G12/13- signaling.   We defined positive coupling if any member of the subfamily scored LogRAi ≥ -1 and negative coupling if all of the members scored LogRAi < -1 (Figure 3A-B). ROC analysis gives AUC = 0.78 (Figure S4A) when considering high-confidence known coupling data and suggested a threshold of LogRAi ≥ -1.0 for defining true couplings.   The score associated to this interaction has a LogRAi ≥ -1.0.

PTGFR (Prostaglandin F2-alpha receptor) up-regulates the activity of [this protein] by binding.
  Evidence (PMID 35302493; Homo sapiens, HEK-293A cell; Subtype(s): G14; Source: Bouvier; Cell line: HEK293T (Bouvier); % of 1' G protein subtype (GproteinDb merged): 93%): This study describes the development and validation of a genetically encoded ebBRET-based biosensor platform allowing live-cell mapping of GPCR-G protein coupling preferences covering 12 heterotrimeric G proteins. Profiling of 100 therapeutically relevant human GPCRs resulted in 1500 pathway-specific concentration-response curves and revealed a great diversity of coupling profiles ranging from exquisite selectivity to broad promiscuity.In our dataset, which is the first using unmodified GPCRs and Gα proteins (except for Gs), 29% of the receptors coupled to only one family, whereas others displayed more promiscuity by coupling to 2, 3, or 4 families (36%, 25%, and 10%, respectively).
  Evidence (PMID 31160049; Homo sapiens, HEK-293A cell; GPCR-Ga dataset): Here we systematically quantified ligand-induced interactions between 148 GPCRs and all 11 unique G alpha subunit C-termini. For each receptor, we probed chimeric G alpha subunit activation via a transforming growth factor-alpha (TGF alpha) shedding response in HEK293 cells lacking endogenous Gq/11- and G12/13- signaling.   We defined positive coupling if any member of the subfamily scored LogRAi ≥ -1 and negative coupling if all of the members scored LogRAi < -1 (Figure 3A-B). ROC analysis gives AUC = 0.78 (Figure S4A) when considering high-confidence known coupling data and suggested a threshold of LogRAi ≥ -1.0 for defining true couplings.   The score associated to this interaction has a LogRAi ≥ -1.0.

PTH1R (Parathyroid hormone/parathyroid hormone-related peptide receptor) up-regulates the activity of [this protein] by binding.
  Evidence (PMID 35302493; Homo sapiens, HEK-293A cell; Subtype(s): G14; Source: Bouvier; Cell line: HEK293T (Bouvier); % of 1' G protein subtype (GproteinDb merged): 63%): This study describes the development and validation of a genetically encoded ebBRET-based biosensor platform allowing live-cell mapping of GPCR-G protein coupling preferences covering 12 heterotrimeric G proteins. Profiling of 100 therapeutically relevant human GPCRs resulted in 1500 pathway-specific concentration-response curves and revealed a great diversity of coupling profiles ranging from exquisite selectivity to broad promiscuity.In our dataset, which is the first using unmodified GPCRs and Gα proteins (except for Gs), 29% of the receptors coupled to only one family, whereas others displayed more promiscuity by coupling to 2, 3, or 4 families (36%, 25%, and 10%, respectively).

S1PR2 (Sphingosine 1-phosphate receptor 2) up-regulates the activity of [this protein] by binding.
  Evidence (PMID 31160049; Homo sapiens, HEK-293A cell; GPCR-Ga dataset): Here we systematically quantified ligand-induced interactions between 148 GPCRs and all 11 unique G alpha subunit C-termini. For each receptor, we probed chimeric G alpha subunit activation via a transforming growth factor-alpha (TGF alpha) shedding response in HEK293 cells lacking endogenous Gq/11- and G12/13- signaling.   We defined positive coupling if any member of the subfamily scored LogRAi ≥ -1 and negative coupling if all of the members scored LogRAi < -1 (Figure 3A-B). ROC analysis gives AUC = 0.78 (Figure S4A) when considering high-confidence known coupling data and suggested a threshold of LogRAi ≥ -1.0 for defining true couplings.   The score associated to this interaction has a LogRAi ≥ -1.0.

S1PR3 (Sphingosine 1-phosphate receptor 3) up-regulates the activity of [this protein] by binding.
  Evidence (PMID 31160049; Homo sapiens, HEK-293A cell; GPCR-Ga dataset): Here we systematically quantified ligand-induced interactions between 148 GPCRs and all 11 unique G alpha subunit C-termini. For each receptor, we probed chimeric G alpha subunit activation via a transforming growth factor-alpha (TGF alpha) shedding response in HEK293 cells lacking endogenous Gq/11- and G12/13- signaling.   We defined positive coupling if any member of the subfamily scored LogRAi ≥ -1 and negative coupling if all of the members scored LogRAi < -1 (Figure 3A-B). ROC analysis gives AUC = 0.78 (Figure S4A) when considering high-confidence known coupling data and suggested a threshold of LogRAi ≥ -1.0 for defining true couplings.   The score associated to this interaction has a LogRAi ≥ -1.0.

SSTR2 (Somatostatin receptor type 2) up-regulates the activity of [this protein] by binding.
  Evidence (PMID 31160049; Homo sapiens; GPCR-Ga dataset): Here we systematically quantified ligand-induced interactions between 148 GPCRs and all 11 unique G alpha subunit C-termini. For each receptor, we probed chimeric G alpha subunit activation via a transforming growth factor-alpha (TGF alpha) shedding response in HEK293 cells lacking endogenous Gq/11- and G12/13- signaling.   We defined positive coupling if any member of the subfamily scored LogRAi ≥ -1 and negative coupling if all of the members scored LogRAi < -1 (Figure 3A-B). ROC analysis gives AUC = 0.78 (Figure S4A) when considering high-confidence known coupling data and suggested a threshold of LogRAi ≥ -1.0 for defining true couplings.   The score associated to this interaction has a LogRAi ≥ -1.0.
  Evidence (PMID 35302493; Homo sapiens, HEK-293A cell; Subtype(s): G14; Source: Bouvier; Cell line: HEK293T (Bouvier); % of 1' G protein subtype (GproteinDb merged): 70%): This study describes the development and validation of a genetically encoded ebBRET-based biosensor platform allowing live-cell mapping of GPCR-G protein coupling preferences covering 12 heterotrimeric G proteins. Profiling of 100 therapeutically relevant human GPCRs resulted in 1500 pathway-specific concentration-response curves and revealed a great diversity of coupling profiles ranging from exquisite selectivity to broad promiscuity.In our dataset, which is the first using unmodified GPCRs and Gα proteins (except for Gs), 29% of the receptors coupled to only one family, whereas others displayed more promiscuity by coupling to 2, 3, or 4 families (36%, 25%, and 10%, respectively).

TACR1 (Substance-P receptor) up-regulates the activity of [this protein] by binding.
  Evidence (PMID 31160049; Homo sapiens; GPCR-Ga dataset): Here we systematically quantified ligand-induced interactions between 148 GPCRs and all 11 unique G alpha subunit C-termini. For each receptor, we probed chimeric G alpha subunit activation via a transforming growth factor-alpha (TGF alpha) shedding response in HEK293 cells lacking endogenous Gq/11- and G12/13- signaling.   We defined positive coupling if any member of the subfamily scored LogRAi ≥ -1 and negative coupling if all of the members scored LogRAi < -1 (Figure 3A-B). ROC analysis gives AUC = 0.78 (Figure S4A) when considering high-confidence known coupling data and suggested a threshold of LogRAi ≥ -1.0 for defining true couplings.   The score associated to this interaction has a LogRAi ≥ -1.0.

TACR2 (Substance-K receptor) up-regulates the activity of [this protein] by binding.
  Evidence (PMID 31160049; Homo sapiens; GPCR-Ga dataset): Here we systematically quantified ligand-induced interactions between 148 GPCRs and all 11 unique G alpha subunit C-termini. For each receptor, we probed chimeric G alpha subunit activation via a transforming growth factor-alpha (TGF alpha) shedding response in HEK293 cells lacking endogenous Gq/11- and G12/13- signaling.   We defined positive coupling if any member of the subfamily scored LogRAi ≥ -1 and negative coupling if all of the members scored LogRAi < -1 (Figure 3A-B). ROC analysis gives AUC = 0.78 (Figure S4A) when considering high-confidence known coupling data and suggested a threshold of LogRAi ≥ -1.0 for defining true couplings.   The score associated to this interaction has a LogRAi ≥ -1.0.

TACR3 (Neuromedin-K receptor) up-regulates the activity of [this protein] by binding.
  Evidence (PMID 31160049; Homo sapiens, HEK-293A cell; GPCR-Ga dataset): Here we systematically quantified ligand-induced interactions between 148 GPCRs and all 11 unique G alpha subunit C-termini. For each receptor, we probed chimeric G alpha subunit activation via a transforming growth factor-alpha (TGF alpha) shedding response in HEK293 cells lacking endogenous Gq/11- and G12/13- signaling.   We defined positive coupling if any member of the subfamily scored LogRAi ≥ -1 and negative coupling if all of the members scored LogRAi < -1 (Figure 3A-B). ROC analysis gives AUC = 0.78 (Figure S4A) when considering high-confidence known coupling data and suggested a threshold of LogRAi ≥ -1.0 for defining true couplings.   The score associated to this interaction has a LogRAi ≥ -1.0.

TBXA2R (Thromboxane A2 receptor) up-regulates the activity of [this protein] by binding.
  Evidence (PMID 31160049; Homo sapiens, HEK-293A cell; GPCR-Ga dataset): Here we systematically quantified ligand-induced interactions between 148 GPCRs and all 11 unique G alpha subunit C-termini. For each receptor, we probed chimeric G alpha subunit activation via a transforming growth factor-alpha (TGF alpha) shedding response in HEK293 cells lacking endogenous Gq/11- and G12/13- signaling.   We defined positive coupling if any member of the subfamily scored LogRAi ≥ -1 and negative coupling if all of the members scored LogRAi < -1 (Figure 3A-B). ROC analysis gives AUC = 0.78 (Figure S4A) when considering high-confidence known coupling data and suggested a threshold of LogRAi ≥ -1.0 for defining true couplings.   The score associated to this interaction has a LogRAi ≥ -1.0.

UTS2R (Urotensin-2 receptor) up-regulates the activity of [this protein] by binding.
  Evidence (PMID 31160049; Homo sapiens, HEK-293A cell; GPCR-Ga dataset): Here we systematically quantified ligand-induced interactions between 148 GPCRs and all 11 unique G alpha subunit C-termini. For each receptor, we probed chimeric G alpha subunit activation via a transforming growth factor-alpha (TGF alpha) shedding response in HEK293 cells lacking endogenous Gq/11- and G12/13- signaling.   We defined positive coupling if any member of the subfamily scored LogRAi ≥ -1 and negative coupling if all of the members scored LogRAi < -1 (Figure 3A-B). ROC analysis gives AUC = 0.78 (Figure S4A) when considering high-confidence known coupling data and suggested a threshold of LogRAi ≥ -1.0 for defining true couplings.   The score associated to this interaction has a LogRAi ≥ -1.0.

VIPR1 (Vasoactive intestinal polypeptide receptor 1) up-regulates the activity of [this protein] by binding.
  Evidence (PMID 35302493; Homo sapiens, HEK-293A cell; Subtype(s): G14; Source: Bouvier; Cell line: HEK293T (Bouvier); % of 1' G protein subtype (GproteinDb merged): 58%): This study describes the development and validation of a genetically encoded ebBRET-based biosensor platform allowing live-cell mapping of GPCR-G protein coupling preferences covering 12 heterotrimeric G proteins. Profiling of 100 therapeutically relevant human GPCRs resulted in 1500 pathway-specific concentration-response curves and revealed a great diversity of coupling profiles ranging from exquisite selectivity to broad promiscuity.In our dataset, which is the first using unmodified GPCRs and Gα proteins (except for Gs), 29% of the receptors coupled to only one family, whereas others displayed more promiscuity by coupling to 2, 3, or 4 families (36%, 25%, and 10%, respectively).

Regulated entity: GNA14 (part 3 of 3)
Identifier: O95837
Protein name: Guanine nucleotide-binding protein subunit alpha-14